Beta-type platelet-derived growth factor receptor (gene PDGFRB, UniProt P09619, HMDBP01435, locus 5q31-q32); also called CD140 antigen-like family member B, CD140b antigen, PDGF-R-beta

Organism: Homo sapiens
Type: enzyme
EC: 2.7.10.1
Location: Membrane; Single-pass type I membrane protein
General function: Involved in protein kinase activity
Specific function: Receptor that binds specifically to PDGFB and PDGFD and has a tyrosine-protein kinase activity. Phosphorylates Tyr residues at the C-terminus of PTPN11 creating a binding site for the SH2 domain of GRB2
Domains: Pkinase_Tyr (PF07714), I-set (PF07679), ig (PF00047)

Associated metabolites
Adenosine triphosphate; ADP; Sorafenib (PMID 16425993, 17545544, 17619763); N-desmethylimatinib (PMID 15753388, 15794712, 15803362, 15887238, 15893416); Dasatinib (PMID 16497876, 16436588, 20072833); Sunitinib (PMID 12538485, 12748309, 14753710, 15557593, 16425993); Diacylglycerol

Gene Ontology
Component: cell part; membrane; membrane part; integral to plasma membrane; intrinsic to membrane; integral to membrane
Function: protein binding; protein kinase activity; platelet-derived growth factor binding; protein tyrosine kinase activity; transmembrane receptor protein tyrosine kinase activity; growth factor binding; vascular endothelial growth factor receptor activity; kinase activity; binding; catalytic activity; transferase activity; transferase activity, transferring phosphorus-containing groups; atp binding; adenyl ribonucleotide binding; nucleoside binding; purine nucleoside binding; adenyl nucleotide binding
Process: cellular metabolic process; signaling pathway; phosphorus metabolic process; vascular endothelial growth factor receptor signaling pathway; phosphate metabolic process; metabolic process; transmembrane receptor protein tyrosine kinase signaling pathway; enzyme linked receptor protein signaling pathway; protein amino acid phosphorylation; signaling; phosphorylation; cell surface receptor linked signaling pathway

References
PMID 15489334, PMID 15340161, PMID 17344846, PMID 10454568, PMID 10805725, PMID 11882663, PMID 2835772, PMID 2850496, PMID 9285559, PMID 2846185, PMID 2550144, PMID 8302579, PMID 9373237, PMID 9989826, PMID 11331881, PMID 12181402, PMID 12907457, PMID 15087372, PMID 11567151